dTDP-N-acetylviosamine biosynthesis (MetaCyc pathway; reactions matched in BKMS-react)

- dTDP-4-amino-4,6-dideoxy-D-glucose transaminase (EC 2.6.1.33); dTDP-4-amino-4,6-dideoxy-alpha-D-glucopyranose transaminase (EC 2.6.1.B6): dTDP-4-amino-4,6-dideoxy-alpha-D-glucose + 2-oxoglutarate = dTDP-4-dehydro-6-deoxy-alpha-D-glucose + L-glutamate
   note: natural substrates
   ids: KEGG R02773; MetaCyc 2.6.1.33-RXN; SABIO-RK 2650; BRENDA BR47685
- dTDP-4-amino-4,6-dideoxy-D-glucose acyltransferase (EC 2.3.1.209): acetyl-CoA + dTDP-4-amino-4,6-dideoxy-alpha-D-glucose = CoA + dTDP-4-acetamido-4,6-dideoxy-alpha-D-glucose
   note: natural substrates
   ids: MetaCyc RXN-13755; SABIO-RK 15669; BRENDA BR50287
- glucose-1-phosphate thymidylyltransferase (EC 2.7.7.24) [Escherichia coli K-12 rfbA, rffH; Bacillus subtilis subsp. subtilis str. 168 rmlA]; UTP-monosaccharide-1-phosphate uridylyltransferase (EC 2.7.7.64) [Arabidopsis thaliana USP]; UTP-glucose-1-phosphate uridylyltransferase (EC 2.7.7.9) [Homo sapiens UGP2; Mus musculus Ugp2; Saccharomyces cerevisiae S288C UGP1, YHL012W; Escherichia coli K-12 galF, galU; Arabidopsis thaliana GLCNAC1PUT2, UGP1, UGP2, UGP3; Bacillus subtilis subsp. subtilis str. 168 gtaB, yngB, ytdA]: dTTP + alpha-D-glucose 1-phosphate = diphosphate + dTDP-alpha-D-glucose
   note: natural substrates
   ids: KEGG R02328; MetaCyc DTDPGLUCOSEPP-RXN; SABIO-RK 2281,8935; BRENDA BR47871,BS426212
- dTDP-glucose 4,6-dehydratase (EC 4.2.1.46) [Escherichia coli K-12 rfbB, rffG; Bacillus subtilis subsp. subtilis str. 168 rfbB]; UDP-glucose 4,6-dehydratase (EC 4.2.1.76) [Homo sapiens TGDS; Mus musculus Tgds; Arabidopsis thaliana RHM1, RHM2, RHM3]: dTDP-alpha-D-glucose = dTDP-4-dehydro-6-deoxy-alpha-D-glucose + H2O
   note: natural substrates
   ids: KEGG R06513; MetaCyc DTDPGLUCDEHYDRAT-RXN; SABIO-RK 2648,8948; BRENDA BR425
Gene names in square brackets are Swiss-Prot proteins with that EC number.